CaMKK1
Rattus norvegicus, iPTMnet

Note: the organism is that of the substrates

Substrates (phosphorylation sites) (1):
- Camk1 (calcium/calmodulin-dependent protein kinase I): T177 (UniProt); PMID 8631893
